MNXR135434: 2,6-beta-D-Fructan fructanohydrolase

Reaction: 6-kestotriose = H2O
Not balanced or not checked.
EC numbers: 3.2.1.65 (levanase)

The same reaction in each source database:
- ModelSEED rxn06945 (2,6-beta-D-Fructan fructanohydrolase): H2O = Levan n
